# Kat6a, K(lysine) acetyltransferase 6A (Macaca mulatta)

Lipid-related gene in the LIPID MAPS Proteome Database (LMP013277). Gene ID 306571. UniProt Q5TKR9.

Synonyms: Moz; Myst3; Znf220; Runxbp2;
Alternate names: histone acetyltransferase KAT6A; MYST-3; MYST protein 3; histone acetyltransferase MYST3; monocytic leukemia zinc finger homolog; monocytic leukemia zinc finger protein; MOZ, YBF2/SAS3, SAS2 and TIP60 protein 3; MYST histone acetyltransferase (monocytic leukemia) 3;
Map Location: 16q12.5
EC Number: 2.3.1.48